Impact of Transcription Factor Prospero Homeobox 1 on the Regulation of Thyroid Cancer Malignancy
The Impact of Transcription Factor Prospero Homeobox 1 on the Regulation of Thyroid Cancer Malignancy. Magdalena Rudzińska, et al. Int J Mol Sci. 2020 May;21(9):3220. PMC7247360, F1

Schematic of the genetic abnormalities associated with the development and progression of thyroid cancers developed from healthy epithelium cells: (1) follicular thyroid adenoma, (2) papillary thyroid carcinoma, (3) follicular thyroid carcinoma, and (4) anaplastic thyroid carcinoma and parafollicular thyroid cells: medullary thyroid carcinoma. Figure adapted from []. Red arrow signifies overactivation of signaling pathway.

Possible Homo sapiens genes, matched automatically to the figure's text: RET, PTEN, PIK3CA, PAX8, BRAF, PI3
Possible Mus musculus genes, matched automatically to the figure's text: Ret, ras, Pten, Pik3ca, Pax8, Braf, Nras, Apk, ap
